Organism: Streptococcus pneumoniae serotype 19F (strain G54)

Sub-pathway: AMP from ADP
Step 1 of 1: Adenylate kinase, gene adk (SPG_0216), UniProt B5E6H6, EC 2.7.4.3
  AMP + ATP = 2 ADP [RHEA:12973]
  Location: Cytoplasm
  Function: Catalyzes the reversible transfer of the terminal phosphate group between ATP and AMP. Plays an important role in cellular energy homeostasis and in adenine nucleotide metabolism.
  Evidence for the pathway: by sequence model

Sub-pathway: AMP from adenine
Step 1 of 1: Adenine phosphoribosyltransferase, gene apt (SPG_1503), UniProt B5E6M0, EC 2.4.2.7
  AMP + diphosphate = 5-phospho-alpha-D-ribose 1-diphosphate + adenine [RHEA:16609]
  Location: Cytoplasm
  Evidence for the pathway: by sequence model

Pathway: AMP biosynthesis via salvage pathway (purine metabolism) in Streptococcus pneumoniae serotype 19F (strain G54).
